Atp6v0a1 (MGI:MGI:103286)
Organism: Mus musculus
Type: Gene Ontology causal activity model

Other statements:
- Atp6v0a1 (located in cytoplasm) [PMID 10722719]
- Atp6v0a1 (located in intracellular organelle) [PMID 12672822]
- Atp6v0a1 (located in perinuclear region of cytoplasm) [PMID 19549681]